Chlorpyrifos
Rhopalosiphum padi, Comparative Toxicogenomics Database, MeSH D004390

Chlorpyrifos results in increased expression of mRNA:
- ABCC1 (PMID 27110952)
- GSTS1 (PMID 30371799)

Chlorpyrifos results in decreased expression of mRNA:
- GSTS2 (PMID 30371799)

Effects on cell and tissue processes:
- [Chlorpyrifos results in increased positive regulation of transferase activity] which results in increased glutathione transferase activity, in Tissues (PMID 30371799)
- Chlorpyrifos results in increased positive regulation of transferase activity, in Tissues (PMID 30371799)
- [Verapamil results in increased response to insecticide] which results in increased susceptibility to Chlorpyrifos, in Tissues (PMID 27110952)
